Prostaglandin biosynthesis in Cavia porcellus (Guinea pig)

Class: Lipid metabolism

Member: Prostaglandin G/H synthase 2, gene PTGS2, UniProt P70682, EC 1.14.99.1
  (5Z,8Z,11Z,14Z)-eicosatetraenoate + AH2 + 2 O2 => prostaglandin H2 + A + H2O [RHEA:23728]
  (5Z,8Z,11Z,14Z)-eicosatetraenoate + 2 O2 => prostaglandin G2 [RHEA:42596]
  prostaglandin G2 + AH2 => prostaglandin H2 + A + H2O [RHEA:42600]
  (5Z,8Z,11Z,14Z,17Z)-eicosapentaenoate + 2 O2 => prostaglandin G3 [RHEA:50444]
  prostaglandin G3 + AH2 => prostaglandin H3 + A + H2O [RHEA:50448]
  (8Z,11Z,14Z)-eicosatrienoate + 2 O2 => prostaglandin G1 [RHEA:50424]
  prostaglandin G1 + AH2 => prostaglandin H1 + A + H2O [RHEA:50432]
  2-(5Z,8Z,11Z,14Z)-eicosatetraenoyl-sn-glycero-3-phosphoethanolamine + 2 O2 => 2-(prostaglandin G2)-sn-glycero-3-phosphoethanolamine [RHEA:54204]
  2-(prostaglandin G2)-sn-glycero-3-phosphoethanolamine + AH2 => 2-(prostaglandin H2)-sn-glycero-3-phosphoethanolamine + A + H2O [RHEA:54208]
  2-(5Z,8Z,11Z,14Z)-eicosatetraenoyl-sn-glycero-3-phosphocholine + 2 O2 => 2-(prostaglandin G2)-sn-glycero-3-phosphocholine [RHEA:54212]
  2-(prostaglandin G2)-sn-glycero-3-phosphocholine + AH2 => 2-(prostaglandin H2)-sn-glycero-3-phosphocholine + A + H2O [RHEA:54216]
  (15S)-hydroperoxy-(5Z,8Z,11Z,13E)-eicosatetraenoate + AH2 => (15S)-hydroxy-(5Z,8Z,11Z,13E)-eicosatetraenoate + A + H2O [RHEA:48856]
  2-(5Z,8Z,11Z,14Z)-eicosatetraenoyl-sn-glycero-3-phosphocholine + AH2 + O2 => 2-[(15S)-hydroxy-(5Z,8Z,11Z,13E)-eicosatetraenoyl]-sn-glycero-3-phosphocholine + A + H2O [RHEA:53684]
  2-(5Z,8Z,11Z,14Z)-eicosatetraenoyl-sn-glycero-3-phosphocholine + AH2 + O2 => 2-[(15R)-hydroxy-(5Z,8Z,11Z,13E)-eicosatetraenoyl]-sn-glycero-3-phosphocholine + A + H2O [RHEA:53680]
  2-(5Z,8Z,11Z,14Z)-eicosatetraenoyl-sn-glycero-3-phosphocholine + AH2 + O2 => 2-[(11R)-hydroxy-(5Z,8Z,12E,14Z)-eicosatetraenoyl]-sn-glycero-3-phosphocholine + A + H2O [RHEA:53676]
  (9Z,12Z)-octadecadienoate + AH2 + O2 => 9-hydroxy-(10E,12Z)-octadecadienoate + A + H2O [RHEA:50864]
  (9Z,12Z)-octadecadienoate + AH2 + O2 => 13-hydroxy-(9Z,11E)-octadecadienoate + A + H2O [RHEA:50860]
  (5Z,8Z,11Z,14Z)-eicosatetraenoate + AH2 + O2 => (15R)-hydroxy-(5Z,8Z,11Z,13E)-eicosatetraenoate + A + H2O [RHEA:50856]
  (5Z,8Z,11Z,14Z)-eicosatetraenoate + AH2 + O2 => (11R)-hydroxy-(5Z,8Z,12E,14Z)-eicosatetraenoate + A + H2O [RHEA:50852]
  (5Z,8Z,11Z,14Z,17Z)-eicosapentaenoate + AH2 + O2 => (11R)-hydroxy-(5Z,8Z,12E,14Z,17Z)-eicosapentaenoate + A + H2O [RHEA:50848]
  (5Z,8Z,11Z,14Z,17Z)-eicosapentaenoate + AH2 + O2 => (18S)-hydroxy-(5Z,8Z,11Z,14Z,16E)-eicosapentaenoate + A + H2O [RHEA:50200]
  (5Z,8Z,11Z,14Z,17Z)-eicosapentaenoate + AH2 + O2 => (18R)-hydroxy-(5Z,8Z,11Z,14Z,16E)-eicosapentaenoate + A + H2O [RHEA:48836]
  (5Z,8Z,11Z,14Z,17Z)-eicosapentaenoate + AH2 + O2 => (15R)-hydroxy-(5Z,8Z,11Z,13E,17Z)-eicosapentaenoate + A + H2O [RHEA:48840]
  (5Z,8Z,11Z,14Z,17Z)-eicosapentaenoate + AH2 + O2 => (15S)-hydroxy-(5Z,8Z,11Z,13E,17Z)-eicosapentaenoate + A + H2O [RHEA:50196]
  (7Z,10Z,13Z,16Z,19Z)-docosapentaenoate + AH2 + O2 => 13R-hydroxy-(7Z,10Z,14E,16Z,19Z)-docosapentaenoate + A + H2O [RHEA:48852]
  (4Z,7Z,10Z,13Z,16Z,19Z)-docosahexaenoate + AH2 + O2 => 13-hydroxy-(4Z,7Z,10Z,14E,16Z,19Z)-docosahexaenoate + A + H2O [RHEA:48820]
  (5S)-hydroxy-(6E,8Z,11Z,14Z)-eicosatetraenoate + AH2 + O2 => (5S,15R)-dihydroxy-(6E,8Z,11Z,13E)-eicosatetraenoate + A + H2O [RHEA:48812]
  (4Z,7Z,10Z,13Z,16Z,19Z)-docosahexaenoate + AH2 + O2 => 17R-hydroxy-(4Z,7Z,10Z,13Z,15E,19Z)-docosahexaenoate + A + H2O [RHEA:48816]
  (5S)-hydroxy-(6E,8Z,11Z,14Z)-eicosatetraenoate + AH2 + O2 => (5S,15S)-dihydroxy-(6E,8Z,11Z,13E)-eicosatetraenoate + A + H2O [RHEA:48808]
  (5S)-hydroxy-(6E,8Z,11Z,14Z)-eicosatetraenoate + AH2 + O2 => (5S,11R)-dihydroxy-(6E,8Z,12E,14Z)-eicosatetraenoate + A + H2O [RHEA:48804]
  2-(5Z,8Z,11Z,14Z-eicosatetraenoyl)-glycerol + 2 O2 => 2-glyceryl-prostaglandin G2 [RHEA:45288]
  2-glyceryl-prostaglandin G2 + AH2 => 2-glyceryl-prostaglandin H2 + A + H2O [RHEA:45292]
  (5Z,8Z,11Z,14Z)-eicosatetraenoate + O2 => (15R)-hydroperoxy-(5Z,8Z,11Z,13E)-eicosatetraenoate [RHEA:42284]
  (5Z,8Z,11Z,14Z)-eicosatetraenoate + O2 => 11R-hydroperoxy-(5Z,8Z,12E,14Z)-eicosatetraenoate [RHEA:42280]
  (9Z,12Z)-octadecadienoate + AH2 + O2 => (9R)-hydroxy-(10E,12Z)-octadecadienoate + A + H2O [RHEA:75447]
  (9Z,12Z)-octadecadienoate + AH2 + O2 => (9S)-hydroxy-(10E,12Z)-octadecadienoate + A + H2O [RHEA:75459]
  (9Z,12Z)-octadecadienoate + AH2 + O2 => (13S)-hydroxy-(9Z,11E)-octadecadienoate + A + H2O [RHEA:75451]
  (9Z,12Z)-octadecadienoate + AH2 + O2 => (13R)-hydroxy-(9Z,11E)-octadecadienoate + A + H2O [RHEA:75455]
  Cofactors: heme b
  Location: Microsome membrane; Peripheral membrane protein. Endoplasmic reticulum membrane; Peripheral membrane protein. Nucleus inner membrane; Peripheral membrane protein. Nucleus outer membrane; Peripheral membrane protein
  Function: Dual cyclooxygenase and peroxidase in the biosynthesis pathway of prostanoids, a class of C20 oxylipins mainly derived from arachidonate ((5Z,8Z,11Z,14Z)-eicosatetraenoate, AA, C20:4(n-6)), with a particular role in the inflammatory response. The cyclooxygenase activity oxygenates AA to the hydroperoxy endoperoxide prostaglandin G2 (PGG2), and the peroxidase activity reduces PGG2 to the hydroxy endoperoxide prostaglandin H2 (PGH2), the precursor of all 2-series prostaglandins and thromboxanes. This complex transformation is initiated by abstraction of hydrogen at carbon 13 (with S-stereochemistry), followed by insertion of molecular O2 to form the endoperoxide bridge between carbon 9 and 11 that defines prostaglandins. The insertion of a second molecule of O2 (bis-oxygenase activity) yields a hydroperoxy group in PGG2 that is then reduced to PGH2 by two electrons. Similarly catalyzes successive cyclooxygenation and peroxidation of dihomo-gamma-linoleate (DGLA, C20:3(n-6)) and eicosapentaenoate (EPA, C20:5(n-3)) to corresponding PGH1 and PGH3, the precursors of 1- and 3-series prostaglandins. In an alternative pathway of prostanoid biosynthesis, converts 2-arachidonoyl lysophospholipids to prostanoid lysophospholipids, which are then hydrolyzed by intracellular phospholipases to release free prostanoids. Metabolizes 2-arachidonoyl glycerol yielding the glyceryl ester of PGH2, a process that can contribute to pain response. Generates lipid mediators from n-3 and n-6 polyunsaturated fatty acids (PUFAs) via a lipoxygenase-type mechanism. Oxygenates PUFAs to hydroperoxy compounds and then reduces them to corresponding alcohols. Plays a role in the generation of resolution phase interaction products (resolvins) during both sterile and infectious inflammation. Metabolizes docosahexaenoate (DHA, C22:6(n-3)) to 17R-HDHA, a precursor of the D-series resolvins (RvDs). As a component of the biosynthetic pathway of E-series resolvins (RvEs), converts eicosapentaenoate (EPA, C20:5(n-3)) primarily to 18S-HEPE that is further metabolized by ALOX5 and LTA4H to generate 18S-RvE1 and 18S-RvE2. In vascular endothelial cells, converts docosapentaenoate (DPA, C22:5(n-3)) to 13R-HDPA, a precursor for 13-series resolvins (RvTs) shown to activate macrophage phagocytosis during bacterial infection. In activated leukocytes, contributes to oxygenation of hydroxyeicosatetraenoates (HETE) to diHETES (5,15-diHETE and 5,11-diHETE). Can also use linoleate (LA, (9Z,12Z)-octadecadienoate, C18:2(n-6)) as substrate and produce hydroxyoctadecadienoates (HODEs) in a regio- and stereospecific manner, being (9R)-HODE ((9R)-hydroxy-(10E,12Z)-octadecadienoate) and (13S)-HODE ((13S)-hydroxy-(9Z,11E)-octadecadienoate) its major products (By similarity). During neuroinflammation, plays a role in neuronal secretion of specialized preresolving mediators (SPMs) 15R-lipoxin A4 that regulates phagocytic microglia (By similarity).
  Evidence for the pathway: by similarity
